Regulation of Lymphocyte Function by Adenosine
Regulation of Lymphocyte Function by Adenosine. Joel Linden, et al. Arterioscler Thromb Vasc Biol. ;32(9):2097-2103. PMC4476649, F1

Cyclic AMP accumulates in T cells in the region of lipid rafts in response to TCR activation, and more globally in response to strong Gs-coupled A2AR activation. Cyclic AMP inhibits proximal TCR signaling through a pathway involving activation of protein kinase A-1 (PKA-1) and C-terminal Src kinase (Csk) to inhibit lymphocyte-specific protein kinase (Lck) and to reduce recruitment to CD3 of zeta-chain-associated protein kinase 70 (zap-70). PKA-1 also phosphorylates (indicated by red dots) and inhibits NF-AT. NF-AT activation is reversed by the Ca2+-calmodulin-dependent phosphatase, calcineurin. TCR-induced accumulation of cAMP near lipid rafts is reduced upon CD28 stimulation due to the activation of phosphatidylinositol-3-kinase (PI3-K) to produce PIP3. This results in translocation from the cytosol to the lipid raft of a complex consisting of AKT, PDE4 and β-arrestin (β-arr) by binding of the plextrin homology (PH) domain of AKT to PIP3. PDE4 degrades cAMP to relieve inhibition of TCR signaling. Abbreviations: A2AR, adenosine A2A receptor; Ado, adenosine; Ino, inosine; ADA, adenosine deaminase; αsβγ, subunits of the heterotrimeric G protein, Gs; AC, adenylyl cyclase; AKT, a serine/threonine-specific protein kinase, also known as protein kinase B; PIP3, phosphatidylinositol (3,4,5)-triphosphate; PDE4, type 4 phosphodiesterase; MHC, major histocompatibility complex; Ag, antigen; RhoH, Ras Homolog, a small GTP hydrolyzing protein; AKAP, A kinase anchor protein; TCR, T cell receptor; LAT, linker for activation of T cells; PLC, phospholipase C; PKC, protein kinase C; CaM, calmodulin; NF-AT, nuclear factor of activated T cells; CREB, cAMP response element-binding protein.

Possible Homo sapiens genes, matched automatically to the figure's text: ADO, FOXP3, IL4, CD1D
